Caption: ATM/ATR pathways regulate HR and NHEJ in response to oxidative DNA damage. DSBs can be resected by DNA nuclease, generating RPA-coated ssDNA. Rad51-coated flaments invade the homologous strand and strand synthesis continues to form the D loop. The Double Holliday junctions are resolved to generate crossover or non-crossover products. The Ku complex (KU70/Ku80) is bound to both DSB ends with the absence of homologous chromosome in the NHEJ pathway. The Ku complex is also regulated by ATM/ATR. Subsequently, the DSB ends are processed by the catalytic subunits of DNA-PK (DNA-PKcs) and the broken ends of DSB are fnally ligated. The MRN complex at the site of DSB may be phosphorylated by ATM/ATR, whereas ATM may also regulate Rad51
Paper: Functional interplay between ATM/ATR-mediated DNA damage response and DNA repair pathways in oxidative stress. Shan Yan, et al. Cell Mol Life Sci. ;71(20):3951-3967. PMC4176976, F6
Pathway figure: ATM/ATR pathways regulate HR and NHEJ in response to oxidative DNA damage
